# GluN2D
Class: ligand-gated ion channel
Family: Ionotropic glutamate receptors
Genes: human GRIN2D; mouse Grin2d; rat Grin2d

Ligands:
Endogenous: D-aspartic acid (agonist, non-selective; human; GluN2D > GluN2C = GluN2B > GluN2A)
Endogenous: D-serine (agonist, non-selective; human; GluN2D > GluN2C > GluN2B > GluN2A)
Endogenous: L-aspartic acid (agonist, non-selective; human; GluN2D = GluN2B > GluN2C = GluN2A)
Endogenous: glycine (agonist, non-selective; human; GluN2D > GluN2C > GluN2B > GluN2A)
Approved drug: amantadine (channel blocker, non-selective; human; GluN2C = GluN2D ≥ GluN2B ≥ GluN2A)
Approved drug: ketamine (channel blocker, non-selective; human)
(RS)-(tetrazol-5-yl)glycine (agonist, full agonist, non-selective; human; GluN2D > GluN2C = GluN2B > GluN2A)
NMDA (agonist, full agonist, non-selective; human; GluN2D > GluN2C > GluN2B > GluN2A)
[3H]glycine (agonist, non-selective; human)
homoquinolinic acid (agonist, full agonist, non-selective; human; GluN2B ≥ GluN2A ≥ GluN2D > GluN2C; partial agonist at GluN2A and GluN2C)
DQP-1105 (allosteric modulator, negative; pIC50 5.6; rat; PMID 21807990)
QNZ 46 (allosteric modulator, negative; pIC50 5.4-5.5; rat; PMID 21389220)
5,7-dichlorokynurenic acid (antagonist, selective; human)
CGP37849 (antagonist, selective; human)
GV196771A (antagonist, selective; human)
L689560 (antagonist, selective; human)
L701324 (antagonist, selective; human)
LY233053 (antagonist, selective; human)
UBP141 (antagonist, selective; human; GluN2D ≥ GluN2C > GluN2A ≥ GluN2B; PMID 15801853)
[3H]CGP39653 (antagonist, non-selective; human)
[3H]CGP61594 (antagonist, non-selective; human; [3H]CGP61594 is a photoaffinity ligand)
[3H]CGS19755 (antagonist, non-selective; human)
[3H]CPP (antagonist, non-selective; human)
[3H]L689560 (antagonist, selective; human)
[3H]MDL105519 (antagonist, non-selective; human)
conantokin-G (antagonist, selective; human; GluN2B > GluN2D = GluN2C = GluN2A)
d-AP5 (antagonist, selective; human)
d-CCPene (antagonist, selective; human; GluN2A = GluN2B > GluN2C = GluN2D)
selfotel (antagonist, selective; human)
Mg2+ (channel blocker, non-selective; human; GluN2A = GluN2B > GluN2C = GluN2D)
N1-dansyl-spermine (channel blocker, non-selective; human; GluN2A = GluN2B >> GluN2C = GluN2D)
[3H]dizocilpine (channel blocker, non-selective; human)
dizocilpine (channel blocker, non-selective; human)
phencyclidine (channel blocker, non-selective; human)